HT regulates OS-induced mitochondrial dysfunction and osteoblast apoptosis
AKT-GSK3β Signaling Pathway Regulates Mitochondrial Dysfunction-Associated OPA1 Cleavage Contributing to Osteoblast Apoptosis: Preventative Effects of Hydroxytyrosol. W. J. Cai, et al. Oxid Med Cell Longev. 2019;2019:4101738. PMC6589274, Figure 7

HT regulates OS-induced mitochondrial dysfunction and osteoblast apoptosis. In the MC3T3-E1 cells, HT treatment affected OPA1 cleavage, thus preventing mitochondrial dysfunction. Moreover, these changes were found to be dependent on the AKT-GSK3β signaling pathway.

Text mining of the figure suggests these Homo sapiens genes: MMP25, MMP15, MMP28, MMP27, MMP1, MMP2, MMP3, MMP7, MMP8, MMP9, MMP10, MMP11, MMP12, MMP16, MMP17, MMP19, AKT1, MMP24, MMP21, MMP14, MMP23B, MMP20, MMP13, AKT3, AKT2
